MNXR164866: reaction in the MetaNetX namespace

Reaction: a 1-lysophosphatidylcholine (MNXM1108089) + an N-acylphosphatidylethanolamine (MNXM739010) = a phosphatidylcholine (MNXM726688) + a phosphatidylethanolamine (MNXM734020)
Not balanced or not checked.
EC numbers: 2.3.1.M82

The same reaction in each source database:
- MetaCyc RXN-20510: a phosphatidylcholine + a phosphatidylethanolamine => an N-acylphosphatidylethanolamine + a 1-lysophosphatidylcholine + H+
